HUR1 (SGD:S000003136)
GO-CAM causal activity model. Organism: Saccharomyces cerevisiae S288C.

Annotated activities:
- HUR1 acts in macroautophagy [PMID 19793921]
- HUR1 has no recorded molecular function [GO_REF:0000015]
- HUR1 acts in DNA replication [PMID 12615994]
Other statements:
- HUR1 (active in cytosol) [PMID 40704575]